Caption: A simplified scheme of the VEGF/VEGFR pathway. The development of blood vessels is regulated by production of several growth factors, such as TGF-α and VEGF, that are secreted by cancer cells to stimulate normal endothelial cell growth through paracrine mechanisms. VEGF binds to two different receptors: VGFR-1 (flt-1) and VEGFR-2 (flk/KDR). VEFG is a potent and specific mitogen for endothelial cells, activates angiogenesis and enhances vascular permeability.Abbreviations: VEGF, vascular endothelial growth factor; TGF-α, transforming growth factor-α; VEGFR-1, vascular endothelial growth factor receptor-1; VEGFR-2, vascular endothelial growth factor receptor-2.
Paper: First line targeted therapies in breast cancer: focus on bevacizumab. Amalia Milano, et al. Biologics. 2007 Mar;1(1):3-10. PMC2721345, F1
Pathway figure: Simplified scheme of the VEGF/VEGFR pathway
